Curated chemical-gene interactions, Comparative Toxicogenomics Database
Organism: Danio rerio

The compound analog results in increased expression of mRNA:
- cyp1a (PMID 26001051)

Compound: Indoles (MeSH D007211)
